Zymomonas mobilis ZM4 (BioModels BIOMD0000001088): Amino sugar and nucleotide sugar metabolism
Organism: Zymomonas mobilis
15 reactions and 13 genes.
The model assigns no subsystems; reactions are grouped by the KEGG pathway of their KEGG reaction, so a group may be only a fragment of its pathway.

1. glucose-6-phosphate isomerase (R02740), EC 5.3.1.9
   alpha-D-Glucose 6-phosphate ⇌ 2 H+;Hydron + beta-D-Fructose 6-phosphate  (cytoplasm)
   Genes: P28718 [ZMO1212]

2. glucose-1-phosphate adenylyltransferase (R00948), EC 2.7.7.27
   ATP; Adenosine 5'-triphosphate + H+;Hydron + D-Glucose 1-phosphate; alpha-D-Glucose 1-phosphate; Cori ester; D-Glucose alpha-1-phosphate → Diphosphate; Diphosphoric acid; Pyrophosphate; Pyrophosphoric acid; PPi + ADP-glucose; Adenosine diphosphoglucose  (cytoplasm)
   Genes: Q5NR77 [ZMO0153]

3. mannose-1-phosphate guanylyltransferase (R00885), EC 2.7.7.13
   GTP; Guanosine 5'-triphosphate + H+;Hydron + D-Mannose 1-phosphate; alpha-D-Mannose 1-phosphate ⇌ Diphosphate; Diphosphoric acid; Pyrophosphate; Pyrophosphoric acid; PPi + GDP-mannose; GDP-D-mannose; GDP-alpha-D-mannose  (cytoplasm)
   Genes: Q5NN53 [ZMO1233]

4. bifunctional UDP-N-acetylglucosamine pyrophosphorylase (R00416), EC 2.7.7.23
   UTP; Uridine 5'-triphosphate; Uridine triphosphate + H+;Hydron + N-Acetyl-alpha-D-glucosamine 1-phosphate → Diphosphate; Diphosphoric acid; Pyrophosphate; Pyrophosphoric acid; PPi + UDP-N-acetyl-alpha-D-glucosamine; UDP-N-acetyl-D-glucosamine; UDP-N-acetylglucosamine  (cytoplasm)
   Genes: Q5NQ83 [ZMO0498]

5. UDP-N-acetylglucosamine 1-carboxyvinyltransferase (R00660), EC 2.5.1.7
   UDP-N-acetyl-alpha-D-glucosamine; UDP-N-acetyl-D-glucosamine; UDP-N-acetylglucosamine + Phosphoenolpyruvate; Phosphoenolpyruvic acid; PEP → Orthophosphate; Phosphate; Phosphoric acid; Orthophosphoric acid + UDP-N-acetyl-3-(1-carboxyvinyl)-D-glucosamine; UDP-N-acetyl-3-O-(1-carboxyvinyl)-D-glucosamine; UDP-N-acetylglucosamine-3-O-pyruvateether; UDP-N-acetylglucosamine enolpyruvate; UDP-N-acetyl-3-O-(1-carboxyvinyl)-alpha-D-glucosamine  (cytoplasm)
   Genes: Q5NLR2 [ZMO1724]

6. UDP-N-acetylmuramate dehydrogenase (R03192), EC 1.3.1.98
   NADPH; TPNH; Reduced nicotinamide adenine dinucleotide phosphate + H+;Hydron + UDP-N-acetyl-3-(1-carboxyvinyl)-D-glucosamine; UDP-N-acetyl-3-O-(1-carboxyvinyl)-D-glucosamine; UDP-N-acetylglucosamine-3-O-pyruvateether; UDP-N-acetylglucosamine enolpyruvate; UDP-N-acetyl-3-O-(1-carboxyvinyl)-alpha-D-glucosamine → NADP+; NADP; Nicotinamide adenine dinucleotide phosphate; beta-Nicotinamide adenine dinucleotide phosphate; TPN; Triphosphopyridine nucleotide; beta-NADP+ + UDP-N-acetylmuramate; UDP-N-acetyl-alpha-D-muramate; UDP-N-acetylmuramic acid; UDP-MurNAc  (cytoplasm)
   Genes: Q9RNM8 [ZMO0833]

7. UDP-N-acetylmuramate dehydrogenase (R03191), EC 1.3.1.98
   NADH; DPNH; Reduced nicotinamide adenine dinucleotide + H+;Hydron + UDP-N-acetyl-3-(1-carboxyvinyl)-D-glucosamine; UDP-N-acetyl-3-O-(1-carboxyvinyl)-D-glucosamine; UDP-N-acetylglucosamine-3-O-pyruvateether; UDP-N-acetylglucosamine enolpyruvate; UDP-N-acetyl-3-O-(1-carboxyvinyl)-alpha-D-glucosamine → NAD+; NAD; Nicotinamide adenine dinucleotide; DPN; Diphosphopyridine nucleotide; Nadide; beta-NAD+ + UDP-N-acetylmuramate; UDP-N-acetyl-alpha-D-muramate; UDP-N-acetylmuramic acid; UDP-MurNAc  (cytoplasm)
   Genes: Q9RNM8 [ZMO0833]

8. UDPglucose 6-dehydrogenase (R00286), EC 1.1.1.22
   H2O;Water + 2 NAD+; NAD; Nicotinamide adenine dinucleotide; DPN; Diphosphopyridine nucleotide; Nadide; beta-NAD+ + UDP-glucose; UDPglucose; UDP-D-glucose; Uridine diphosphate glucose; UDP-alpha-D-glucose → 2 NADH; DPNH; Reduced nicotinamide adenine dinucleotide + 3 H+;Hydron + UDP-glucuronate; UDPglucuronate; UDP-D-glucuronate; UDP-alpha-D-glucuronate  (cytoplasm)
   Genes: Q5NPB7 [ZMO0819]

9. phosphomannomutase (R01818), EC 5.4.2.8
   D-Mannose 6-phosphate ⇌ D-Mannose 1-phosphate; alpha-D-Mannose 1-phosphate  (cytoplasm)
   Genes: H2VFN7 [ZMO0339]

10. glutamine---fructose-6-phosphate transaminase (isomerizing) (R00768), EC 2.6.1.16
   L-Glutamine; L-2-Aminoglutaramic acid + D-Fructose 6-phosphate; D-Fructose 6-phosphoric acid; Neuberg ester → L-Glutamate; L-Glutamic acid; L-Glutaminic acid; Glutamate + D-Glucosamine 6-phosphate; D-Glucosamine phosphate  (cytoplasm)
   Genes: Q5NRH4 [ZMO0056]

11. N-acetylglucosamine-6-phosphate deacetylase (R02059), EC 3.5.1.25
   Acetate; Acetic acid; Ethanoic acid + D-Glucosamine 6-phosphate; D-Glucosamine phosphate ⇌ H2O;Water + N-Acetyl-D-glucosamine 6-phosphate  (cytoplasm)
   Genes: Q5NNX4 [ZMO0962]

12. beta-N-acetylhexosaminidase (R00022), EC 3.2.1.52
   H2O;Water + Chitobiose; Diacetylchitobiose; N,N'-Diacetylchitobiose → 2 N-Acetyl-D-glucosamine; N-Acetylchitosamine; 2-Acetamido-2-deoxy-D-glucose; GlcNAc  (cytoplasm)
   Genes: H2VFN5 [ZMO1171]

13. N-acetylmuramic acid-6-phosphate etherase (R08555), EC 4.2.1.126
   H2O;Water + N-Acetylmuramic acid 6-phosphate; N-Acetylmuramate 6-phosphate; MurNAc 6-phosphate ⇌ (R)-Lactate; D-Lactate; D-Lactic acid; D-2-Hydroxypropanoic acid; D-2-Hydroxypropionic acid + N-Acetyl-D-glucosamine 6-phosphate  (cytoplasm)
   Genes: Q5NMZ2 [ZMO1294]

14. phosphoglucosamine mutase (R02060), EC 5.4.2.10
   D-Glucosamine 6-phosphate; D-Glucosamine phosphate ⇌ alpha-D-Glucosamine 1-phosphate; D-Glucosamine 1-phosphate  (cytoplasm)
   Genes: Q5NNT4 [ZMO1002]

15. Glucosamine-1-phosphate N-acetyltransferase (R05332), EC 2.3.1.157
   Acetyl-CoA; Acetyl coenzyme A + alpha-D-Glucosamine 1-phosphate; D-Glucosamine 1-phosphate → CoA; Coenzyme A; CoA-SH + H+;Hydron + N-Acetyl-alpha-D-glucosamine 1-phosphate  (cytoplasm)
   Genes: Q5NQ83 [ZMO0498]

Genes: P28718, Q5NPB7, H2VFN7, Q5NR77, Q5NNX4, Q5NQ83, Q5NNT4, Q5NRH4, Q5NLR2, Q9RNM8, H2VFN5, Q5NMZ2, Q5NN53